MNXR201695: reaction in the MetaNetX namespace

Reaction: 2 Na(+) (MNXM27) [side 1] + sarcosine (MNXM300) [side 1] + chloride (MNXM735978) [side 1] = 2 Na(+) (MNXM27) [side 2] + sarcosine (MNXM300) [side 2] + chloride (MNXM735978) [side 2]
Mass and charge balanced. Transport between compartments.

The same reaction in each source database:
- Rhea 72227: sarcosine(out) + chloride(out) + 2 Na(+)(out) = sarcosine(in) + chloride(in) + 2 Na(+)(in)
